SynGO synapse annotation of RPS25
GO-CAM causal activity model. Organism: Homo sapiens.
Rationale: Human PSD was isolated from neocortical biopsies of nine adults and subjected to mass-spectrometry analysis. Supplementary Table 12 lists 748 proteins that were detected in all three replicates ("consensus hPSD").. Experimental description: "Biopsies of adults"
Gene products: RPS25

Annotated activities:
1. activity of RPS25 [cell fractionation, mass spectrometry: PMID 21170055]
   occurs in: postsynaptic density (part of neocortex) [PMID 21170055]